# Anxa2 (annexin A2)

Organism: Mus musculus
Source: PhosphoSitePlus regulatory sites

Modified sites with a known effect (3):
- K10 sumoylation: TVHEILCkLSLEGDH | process: cytoskeletal reorganization | PMID 25775977
- Y24 phosphorylation: HSTPPSAyGSVKPYT | function: molecular association, regulation; intracellular localization; activity, inhibited | process: cell adhesion, induced; cytoskeletal reorganization; endocytosis, inhibited | protein binding: NKCC2 (induced); OMP (induced) | PMID 21737841; 24526686; 24742684; 25775977; 32442363; 34684255
- S26 phosphorylation: TPPSAYGsVKPYTNF | function: phosphorylation | process: carcinogenesis, induced; cell growth, induced; autophagy, inhibited; translation, induced; signaling pathway regulation | note: induces PI3K and mTOR phosphorylation and hence the PI3K-mTOR  signaling | PMID 35257889; 36739096

Protein type: Calcium-binding; Lipid-binding; Motility/polarity/chemotaxis
UniProt: P07356
